# ATP-dependent DNA helicase RecG (ATP-dependent DNA helicase recG, recG, UniProt P24230)

Organism: Escherichia coli K-12
EC: 3.6.4.12

## Function
Replication, recombination and repair. Critical role in recombination and DNA repair. Help process Holliday junction intermediates to mature products by catalyzing branch migration. Has a DNA unwinding activity characteristic of a DNA helicase with a 3' to 5' polarity. recG unwind branched duplex DNA (Y-DNA). Has a role in constitutive stable DNA replication (csdR) and R-loop formation.

## Reactions it takes part in
ATP-dependent DNA helicase => ATP-dependent DNA helicase RecG